Recent advances in bladder cancer stem cells (BCSCs): A descriptive review of emerging therapeutic targets
Recent advances in bladder cancer stem cells (BCSCs): A descriptive review of emerging therapeutic targets. Shuai Li, et al. iScience. 2025 Jul 18;28(7). PMC12240100, F4

Notch signaling pathwaysThe Notch signaling pathways, highlighting the activation, cleavage, and nuclear translocation of Notch proteins, as well as their crosstalk with other signaling pathways involved in cellular differentiation, proliferation, and tumorigenesis.Figure created using BioRender.com

Candidate Homo sapiens genes, from OCR of the figure and alias matching: PSMB6, YY1, DLL1, NOTCH1, NOTCH2, NOTCH3, NOTCH4, ADAM10, FURIN, CSHL1, RBPJ, SMPX
